Equation: genistein + ATP + H2O = genistein 4'-O-phosphate + AMP + phosphate + 3 H(+)
Participants:
- genistein [genistein(1−)]: CHEBI:74224; formula C15H9O5, charge -1; SMILES O=c1c(-c2ccc(O)cc2)coc2cc([O-])cc(O)c12
- ATP [ATP(4−)]: CHEBI:30616; formula C10H12N5O13P3, charge -4; SMILES Nc1ncnc2c1ncn2[C@@H]1O[C@H](COP(=O)([O-])OP(=O)([O-])OP(=O)([O-])[O-])[C@@H](O)[C@H]1O
- H2O [water]: CHEBI:15377; formula H2O, charge 0; SMILES O
- genistein 4'-O-phosphate [genistein 4'-O-phosphate(4−)]: CHEBI:747501; formula C15H7O8P, charge -4
- AMP [adenosine 5'-monophosphate(2−)]: CHEBI:456215; formula C10H12N5O7P, charge -2; SMILES Nc1ncnc2c1ncn2[C@@H]1O[C@H](COP(=O)([O-])[O-])[C@@H](O)[C@H]1O
- phosphate [hydrogenphosphate]: CHEBI:43474; formula HO4P, charge -2; SMILES O=P([O-])([O-])O
- 3 x H(+) [hydron]: CHEBI:15378; formula H, charge 1; SMILES [H+]
Status: approved, chemically balanced.

Literature: PMID:36084586

Enzyme classification: EC 2.7.9.7, Transferases; Transferring phosphorus-containing groups; Phosphotransferases with paired acceptors
Cross-references: MetaCyc RXN-25707
Comment: Published in: Hsu, C., Tsai, H.Y., Chen, S.D., Chang, C.F. and Su, N.W. Molecular insights into a promiscuous dikinase catalyzing monophosphorylation of structurally diverse natural polyphenols. ACS Catalysis 15 (2025) 13179–13191. DOI:10.1021/acscatal.5c03147
Rhea entry RHEA:87887.
